Leukotriene and lipoxin metabolism
Class: enzyme

Members:
Leukotriene C4 synthase: LTC4S (leukotriene C4 synthase)
γ-Glutamyltransferase: GGCT (gamma-glutamylcyclotransferase)
Dipeptidase 1: DPEP1 (dipeptidase 1)
Dipeptidase 2: DPEP2 (dipeptidase 2)
Leukotriene A4 hydrolase: LTA4H (leukotriene A4 hydrolase)